Reaction: UDP (MNXM1102128) + beta-L-arabinose 1-phosphate (MNXM1105775) + H(+) (MNXM1) = UDP-beta-L-arabinopyranose (MNXM1108369) + phosphate (MNXM9)
Mass and charge balanced.
Compounds:
- UDP (MNXM1102128; chebi:58223), C9H11N2O12P2, charge -3, SMILES O=C1C=CN([C@@H]2O[C@H](COP(=O)([O-])OP(=O)([O-])[O-])[C@@H](O)[C@H]2O)C(=O)N1
- beta-L-arabinose 1-phosphate (MNXM1105775; chebi:57521), C5H9O8P, charge -2, SMILES O=P([O-])([O-])O[C@H]1OC[C@H](O)[C@H](O)[C@H]1O
- H(+) (MNXM1; mnx:PROTON), H, charge 1, SMILES [H+]
- UDP-beta-L-arabinopyranose (MNXM1108369; chebi:61457), C14H20N2O16P2, charge -2, SMILES O=C1C=CN([C@@H]2O[C@H](COP(=O)([O-])OP(=O)([O-])O[C@H]3OC[C@H](O)[C@H](O)[C@H]3O)[C@@H](O)[C@H]2O)C(=O)N1
- phosphate (MNXM9; chebi:43474), HO4P, charge -2, SMILES [H]OP(=O)([O-])[O-]

The same reaction in each source database:
- MetaCyc: H+ + beta-L-arabinose 1-phosphate + UDP = UDP-beta-L-arabinopyranose + phosphate
- ModelSEED: UDP + beta-L-Arabinose 1-phosphate = Phosphate + UDP-L-arabinose
- ModelSEED: UDP + beta-L-Arabinose 1-phosphate = Phosphate + UDP-L-ARABINOSE

Names: UTP:UTP-monosaccharide-1-phosphate uridylyltransferase; R_UMPU; UTP:aldose-1-phosphate nucleotidyltransferase; RXN-7381.c; aldose-1-phosphate nucleotidyltransferase
EC numbers: 2.7.7.37 (aldose-1-phosphate nucleotidyltransferase)
Source identifiers: MetaCyc RXN-7381, ModelSEED rxn11974, ModelSEED rxn24285
MetaNetX MNXR151318
